linoleate biosynthesis I (plants) (MetaCyc pathway; reactions matched in BKMS-react)

- acyl-lipid omega-6 desaturase (cytochrome b5) (EC 1.14.19.22) [Arabidopsis thaliana FAD2]: an oleoyl-[glycerolipid] + 2 ferrocytochrome b5 + O2 + 2 H+ = a linoleoyl-[glycerolipid] + 2 ferricytochrome b5 + 2 H2O
   note: natural substrates, protein
   ids: MetaCyc RXN-9669; BRENDA BR36816,BS432276
- acyl-lipid omega-6 desaturase (cytochrome b5) (EC 1.14.19.22) [Arabidopsis thaliana FAD2]; acyl-lipid (n+3)-(Z)-desaturase (ferredoxin) (EC 1.14.19.23) [Arabidopsis thaliana FAD6]: an oleoyl-[glycerolipid] + 2 reduced ferredoxin [iron-sulfur] cluster + O2 + 2 H+ = a linoleoyl-[glycerolipid] + 2 oxidized ferredoxin [iron-sulfur] cluster + 2 H2O
   note: natural substrates, generic, protein
   ids: MetaCyc RXN-16036; BRENDA BR51372,BS432885
- 1-acylglycerophosphocholine O-acyltransferase (EC 2.3.1.23) [Homo sapiens LPCAT4, MBOAT1, MBOAT2, LPCAT3, LPCAT1, LPCAT2, PRDX6; Mus musculus Lpcat4, Mboat1, Mboat2, Lpcat3, Lpcat1, Lpcat2, Prdx6; Saccharomyces cerevisiae S288C ALE1, SLC1; Arabidopsis thaliana LPEAT1, LPEAT2, LPCAT1, LPCAT2]: linoleoyl-CoA + glycerolipid = [glycerolipid]-linoleate + coenzyme A
   note: natural substrates
   ids: MetaCyc RXN-16045
- 1-acylglycerophosphocholine O-acyltransferase (EC 2.3.1.23) [Homo sapiens LPCAT4, MBOAT1, MBOAT2, LPCAT3, LPCAT1, LPCAT2, PRDX6; Mus musculus Lpcat4, Mboat1, Mboat2, Lpcat3, Lpcat1, Lpcat2, Prdx6; Saccharomyces cerevisiae S288C ALE1, SLC1; Arabidopsis thaliana LPEAT1, LPEAT2, LPCAT1, LPCAT2]: oleoyl-CoA + glycerolipid = [glycerolipid]-oleate + coenzyme A
   note: natural substrates
   ids: MetaCyc RXN-9670
Gene names in square brackets are Swiss-Prot proteins with that EC number.